Global research hotspots and trends of the Notch signaling pathway in the field of cancer: a bibliometric study
Global research hotspots and trends of the Notch signaling pathway in the field of cancer: a bibliometric study. Kunyang Lei, et al. Am J Transl Res. 2022;14(7):4918-4930. PMC9360898, F4

(A) Network map of active authors; and (B) network map of cocited authors.
